gluconeogenesis II (Methanobacterium thermoautotrophicum)

Source: MetaCyc pathway diagram

Processes:
1. D-glucopyranose 6-phosphate <=> F6P
   catalysed by: PgiA (inhibited by β-D-fructose 1,6-bisphosphate, α-D-mannopyranose 6-phosphate, β-D-fructofuranose 1-phosphate); glucose-6-phosphate isomerase; Pgi; FruI; Pgi (inhibited by D-gluconate 6-phosphate); PHI [amyloplast] (inhibited by Hg2+ [amyloplast], D-gluconate 6-phosphate [amyloplast], D-ribose 5-phosphate [amyloplast], D-ribulose 5-phosphate [amyloplast], Ni2+ [amyloplast], Cd2+ [amyloplast], Zn2+ [amyloplast], Sr2+ [amyloplast]); Pgi (inhibited by phosphoenolpyruvate, D-gluconate 6-phosphate); SA-36; plastidic phosphoglucose isomerase [plastid]; cytosolic glucose-6-phosphate isomerase [cytoplasm]
2. F6P + ADP => AMP + β-D-fructose 1,6-bisphosphate + H+
   catalysed by: PfkA (needs or is activated by Mg2+, Mn2+, Co2+) (inhibited by sodium chloride, potassium chloride, ATP, AMP)
3. β-D-fructose 1,6-bisphosphate <=> D-glyceraldehyde 3-phosphate + DHAP
   catalysed by: chloroplastic fructose-bisphosphate aldolase [chloroplast]; Fba (inhibited by EDTA); cytosolic fructose-bisphosphate aldolase; fructose-bisphosphate aldolase; cytosolic fructose-1,6-biphosphate aldolase (needs or is activated by D-ribose 5-phosphate) (inhibited by phosphoenolpyruvate, L-dehydro-ascorbate, D-gluconate 6-phosphate); fructose-1,6-phosphate aldolase (inhibited by DHAP); fructose-1,6-biphosphate aldolase; D-fructose 1,6-bisphosphate aldolase; fructose-bisphosphate aldolase C; 6-deoxy-5-ketofructose 1-phosphate synthase; Fba; fructose-bisphosphate aldolase A; fructose-bisphosphate aldolase B; Fba (needs or is activated by citrate); FbaA; FbaA (needs or is activated by ammonium, K+, Zn2+) (inhibited by Ni2+, EDTA); FbaB; cytosolic fructose-1,6-bisphosphate aldolase (inhibited by AMP, ATP, D-ribose 5-phosphate, ADP); FbaB (needs or is activated by citrate) (inhibited by borohydride)
4. DHAP <=> D-glyceraldehyde 3-phosphate
   catalysed by: TpiA; At3g55440 (inhibited by GSSG); cTPI (inhibited by iodoacetate, copper sulfate, p-hydroxymercuribenzoate, 2-phosphoglycolate, arsenate); TIM; TpiA (inhibited by 2-phosphoglycolate); cpTPI [chloroplast] (inhibited by arsenate [chloroplast], copper sulfate [chloroplast], 2-phospho-D-glycerate [chloroplast], p-hydroxymercuribenzoate [chloroplast], iodoacetate [chloroplast]); Pgk; cytosolic triose phosphate isomerase (inhibited by succinate, phosphoenolpyruvate, 2-phosphoglycolate, β-D-fructose 1,6-bisphosphate, ATP, 2-phospho-D-glycerate, F6P, 2,3-diphospho-D-glycerate, β-D-glucose 6-phosphate, chloroacetol-phosphate, citrate, 3-phospho-D-glycerate, α-D-glucopyranose 1-phosphate)
5. 2 an oxidized ferredoxin [iron-sulfur] cluster + D-glyceraldehyde 3-phosphate + H2O => 2 a reduced ferredoxin [iron-sulfur] cluster + 3 H+ + 3-phospho-D-glycerate
   catalysed by: Gor
6. H2O + 2 an oxidized ferredoxin [iron-sulfur] cluster + a formylmethanofuran <=> 2 a reduced ferredoxin [iron-sulfur] cluster + a methanofuran + CO2 + H+
   catalysed by: formylmethanofuran dehydrogenase, tungsten enzyme (FwdB, FwdD, FwdA, FwdC); formylmethanofuran dehydrogenase, molybdenum enzyme (FwdA, FmdC, FmdB) (needs or is activated by guanylyl molybdenum cofactor) (inhibited by hydrogen cyanide); formylmethanofuran dehydrogenase (FmdE, FmdD, FmdF, FmdB, FmdA, FmdC) (needs or is activated by guanylyl molybdenum cofactor, a [4Fe-4S] iron-sulfur cluster) (inhibited by hydrogen cyanide)
7. acetyl-CoA + H+ + a [Co(I) corrinoid Fe-S protein] => coenzyme A + a [methyl-Co(III) corrinoid Fe-S protein] + CO
   catalysed by: CdhC
8. 2 an oxidized ferredoxin [iron-sulfur] cluster + H2O + CO => 2 a reduced ferredoxin [iron-sulfur] cluster + CO2 + 2 H+
   catalysed by: acetyl-CoA decarbonylase/synthase complex α2ε2 component (CdhB, CdhA) (needs or is activated by a [4Fe-4S] iron-sulfur cluster, Zn2+, Ni2+) (inhibited by hydrogen cyanide); carbon monoxide dehydrogenase (CooF, CooS) (needs or is activated by C-cluster, a [4Fe-4S] iron-sulfur cluster) (inhibited by O2)
9. 2 a reduced ferredoxin [iron-sulfur] cluster + CO2 + H+ + acetyl-CoA <=> coenzyme A + pyruvate + 2 an oxidized ferredoxin [iron-sulfur] cluster
   catalysed by: PfoA (needs or is activated by a [4Fe-4S] iron-sulfur cluster, thiamine diphosphate) (inhibited by acetyl-CoA); PfoA (needs or is activated by thiamine diphosphate) (inhibited by coenzyme A); pyruvate-ferredoxin oxidoreductase; pyruvate synthase; pyruvate:ferredoxin oxidoreductase (α subunit, β subunit) (needs or is activated by a [4Fe-4S] iron-sulfur cluster, thiamine diphosphate) (inhibited by coenzyme A); pyruvate decarboxylase / pyruvate ferredoxin oxidoreductase (PorB, PorG, PorA, PorD); pyruvate:ferredoxin oxidoreductase (PorD, PorA, PorE, PorB, PorG); pyruvate:ferredoxin oxidoreductase (PorD, PorC, PorB, PorA) (needs or is activated by a [4Fe-4S] iron-sulfur cluster, thiamine diphosphate, a [2Fe-2S] iron-sulfur cluster) (inhibited by nitrite); Cre11.g473950.t1.1; pyruvate synthase (PorB, PorD, PorA, PorC); pyruvate synthase (PorA, PorB, PorC, PorD); OFOR (2-oxoacid:ferredoxin oxidoreductase α subunit, 2-oxoacid:ferredoxin oxidoreductase β subunit); pyruvate:ferredoxin oxidoreductase
10. ATP + pyruvate <=> ADP + phosphoenolpyruvate + H+
   catalysed by: CTHBP; Pyk (needs or is activated by Mn2+, Mg2+, Co2+, phosphoenolpyruvate); Pyk; pyruvate kinase R/L; cytosolic pyruvate kinase (needs or is activated by asp, Mg2+, K+) (inhibited by quercetin, glu, oxalate, rutin); cytosolic pyruvate kinase (needs or is activated by Mg2+, K+) (inhibited by glu, β-D-fructose 1,6-bisphosphate, ATP); pyruvate kinase; plastidic pyruvate kinase (needs or is activated by asp [leucoplast], UDP [leucoplast], phosphate [leucoplast], CMP [leucoplast], AMP [leucoplast], GDP [leucoplast], 3-phospho-D-glycerate [leucoplast], trp [leucoplast], GMP [leucoplast], Mg2+ [leucoplast], K+ [leucoplast]) (inhibited by Ca2+ [leucoplast], fumarate [leucoplast], citrate [leucoplast], ATP [leucoplast], Ni2+ [leucoplast], oxalate [leucoplast]); Pyk (needs or is activated by β-D-fructose 1,6-bisphosphate, Mg2+); plastidic pyruvate kinase (pyruvate kinase β subunit, pyruvate kinase α subunit) (needs or is activated by K+ [plastid], Mg2+ [plastid], D-gluconate 6-phosphate [plastid]) (inhibited by oxalate [plastid], citrate [plastid], 2-oxoglutarate [plastid]); PykA (needs or is activated by D-ribose 5-phosphate, AMP, K+, Mg2+, D-glucose 6-phosphate) (inhibited by phosphate); PykF (needs or is activated by K+, Mg2+, β-D-fructose 1,6-bisphosphate, Ca2+) (inhibited by ATP, GTP, Ca2+, succinyl-CoA); PykF (needs or is activated by β-D-fructose 1,6-bisphosphate, ammonium, Mn2+, Mg2+, K+) (inhibited by phosphate); pyruvate kinase (needs or is activated by β-D-fructose 1,6-bisphosphate, Mg2+, Mn2+, cyclic-AMP, glucose-1,6-bisphosphate) (inhibited by ATP, ala, Ca2+, ADP)
11. 3-phospho-D-glycerate <=> 2-phospho-D-glycerate
   catalysed by: cytoplasmic 2,3-bisphosphoglycerate-independent phosphoglycerate mutase; 2,3-bisphosphoglycerate-independent phosphoglycerate mutase 2; iPGM (needs or is activated by Mg2+); cytosolic cofactor-independent phosphoglycerate mutase; phosphoglycerate mutase; Pgm (needs or is activated by Mn2+, Co2+, Mg2+); PgmI; 2,3-bisphosphoglycerate-independent phosphoglycerate mutase 1; GpmM; plastidic cofactor-independent phosphoglycerate mutase [plastid]
12. 2-phospho-D-glycerate <=> phosphoenolpyruvate + H2O
   catalysed by: Eno; NSE; Eno (needs or is activated by Mn2+, Mg2+) (inhibited by citrate, D-threo-isocitrate); MSE; Eno (needs or is activated by Mg2+) (inhibited by fluoride); cytosolic enolase (needs or is activated by Mg2+) (inhibited by diphosphate, 2-phosphoglycolate, fluoride, Ca2+, Ni2+); MBP-1; LOS2 [cytoplasm]; Eno (needs or is activated by Mg2+) (inhibited by acidulated phosphate fluoride, fluoride); Eno (needs or is activated by Mg2+) (inhibited by phosphate, fluoride); enolase; Hev b9; plastidic enolase [chloroplast] (needs or is activated by Mg2+ [chloroplast]) (inhibited by fluoride [chloroplast], Ca2+ [chloroplast], 2-phosphoglycolate [chloroplast], Ni2+ [chloroplast], diphosphate [chloroplast])
13. pyruvate + H2O + ATP => phosphate + phosphoenolpyruvate + 2 H+ + AMP
   catalysed by: PpsA (needs or is activated by Mg2+) (inhibited by ADP, fluoride, p-hydroxymercuribenzoate, phosphoenolpyruvate, 2-oxoglutarate, oxalate, AMP, oxaloacetate); pyruvate, water dikinase
14. phosphoenolpyruvate + hydrogencarbonate => phosphate + oxaloacetate
   catalysed by: phosphoenolpyruvate carboxylase (needs or is activated by phosphate); Pep1 (needs or is activated by gly [cytoplasm], Mg2+ [cytoplasm], β-D-glucose 6-phosphate [cytoplasm]) (inhibited by (S)-malate [cytoplasm], asp [cytoplasm]); phosphoenolpyruvate carboxylase; PpcA (needs or is activated by Mg2+) (inhibited by potassium chloride, ATP, ADP, GTP, asp, sodium chloride); Ppc (needs or is activated by CMP, GTP, Mg2+, CDP, β-D-fructose 1,6-bisphosphate, acetyl-CoA, dioxane, an alcohol) (inhibited by (RS)-phosphomalate, phospholactate, (S)-malate, asp); PpcA
15. ATP + pyruvate + hydrogencarbonate => ADP + oxaloacetate + phosphate + H+
   catalysed by: pyruvate carboxylase (PicA, PicB); Pyc (needs or is activated by Co2+, Mg2+, biotin, Mn2+, acetyl-CoA) (inhibited by asp); Pyc; PCB [mitochondrion]; pyruvate carboxylase (PycA, PycB) (needs or is activated by biotin, Mg2+) (inhibited by 2-oxoglutarate, ADP)
16. H+ + 5-formyl-tetrahydromethanopterin <=> H2O + 5,10-methenyltetrahydromethanopterin
   catalysed by: Mch (needs or is activated by Na+); Mch; Mch (needs or is activated by Mg2+) (inhibited by 10-formyl-tetrahydromethanopterin, Mn2+)
17. 5,10-methenyltetrahydromethanopterin + H2 <=> H+ + 5,10-methylene-tetrahydromethanopterin
   catalysed by: Hmd
18. 5,10-methylene-tetrahydromethanopterin + a reduced coenzyme F420 <=> N5-methyltetrahydromethanopterin + an oxidized coenzyme F420
   catalysed by: Mer
19. N5-methyltetrahydromethanopterin + H+ + a [Co(I) corrinoid Fe-S protein] => THMPT + a [methyl-Co(III) corrinoid Fe-S protein]
20. H+ + THMPT + a formylmethanofuran <=> a methanofuran + 5-formyl-tetrahydromethanopterin
   catalysed by: Ftr
21. hydrogencarbonate + H+ <=> H2O + CO2
   catalysed by: β-carbonic anhydrase; Cab; CA-I [extracellular region]; carbonate dehydratase [chloroplast]; CynT (needs or is activated by Zn2+) (inhibited by acetazolamide, cyanate)

Identifier: PWY-6142
